# DYRK
Organism: Homo sapiens
Source: kinase.com, family

Members (9):
1. DYRK1A, DYRK1B, DYRK2, DYRK3, DYRK4, HIPK1, HIPK2, HIPK3, HIPK4